Reaction: water (CHEBI:15377) + beta-L-arabinofuranosyl-(1->2)-beta-L-arabinofuranose (CHEBI:73180) => beta-L-arabinofuranose (CHEBI:28272) + beta-L-arabinofuranose (CHEBI:28272)

Catalytic residues:
- Glu294 (Glu294 in PDB 1pz3 chain A, CATH 3.20.20.80): covalently attached, nucleofuge, nucleophile
- Glu175 (Glu175 in PDB 1pz3 chain A, CATH 3.20.20.80): activator, increase nucleophilicity, promote heterolysis, proton acceptor, proton donor

Mechanism proposal 1 (rating 3 of 3): Glu294 forms a covalent bond with the sugar substrate, eliminating the furanose substrate with concomitant deprotonation of Glu175. Glu175 then activates a catalytic water, which adds back to the bound sugar and cleaves it from the enzyme.
Step 1. Glu294 performs a nucleophilic attack on C1. This leads to the cleavage of the glycosidic bond with the concomitant protonation of the leaving group by Glu175.
Step 2. Glu175 activates a water for nucleophilic attack on the intermediate, which leads to its hydrolysis.
Chemical components: intermediate terminated, overall product formed, bimolecular nucleophilic substitution, hydrolysis, native state of enzyme regenerated, overall reactant used, intermediate formation, proton transfer
References: (PMID:14517232); (PMID:19269961)

The enzyme is alpha-N-arabinofuranosidase (EC 3.2.1.55), M-CSA entry 667. Reference protein: abfA (Q9XBQ3) of Geobacillus stearothermophilus (Bacillus stearothermophilus).
Involved in the degradation of arabinan and is a key enzyme in the complete degradation of the plant cell wall. Catalyses the cleavage of terminal alpha-(1->5)-arabinofuranosyl bonds in different hemicellulosic homopolysaccharides (branched and debranched arabinans). It acts preferentially on aryl-alpha-L-arabinofuranosides, and is much less effective on aryl-beta-D-xylopyranosides. It is a member of the glycosyl hydrolase 51 family.
